MNXR135591: beta-carotene,NADH:oxygen 3-oxidoreductase

Reaction: all-trans-beta-carotene (MNXM1108250) = beta-cryptoxanthin (MNXM729605)
Not balanced or not checked.
Compounds:
- all-trans-beta-carotene (MNXM1108250; chebi:17579), C40H56, charge 0, SMILES CC1=C(/C=C/C(C)=C/C=C/C(C)=C/C=C/C=C(C)/C=C/C=C(C)/C=C/C2=C(C)CCCC2(C)C)C(C)(C)CCC1
- beta-cryptoxanthin (MNXM729605; chebi:10362), C40H56O, charge 0, SMILES CC1=C(/C=C/C(C)=C/C=C/C(C)=C/C=C/C=C(C)/C=C/C=C(C)/C=C/C2=C(C)C[C@@H](O)CC2(C)C)C(C)(C)CCC1
EC numbers: 1.14.13.-; 1.14.13.129 (Transferred entry: 1.14.15.24)

The same reaction in each source database:
- ModelSEED rxn07389 (beta-carotene,NADH:oxygen 3-oxidoreductase; BETA-OHASE 1 (BETA-HYDROXYLASE 1); CrtZ; R07558; beta-carotene 3,3'-monooxygenase; beta-carotene 3-hydroxylase; beta-carotene hydroxylase): beta-Carotene = beta-Cryptoxanthin
- ModelSEED rxn31339 (BETA-OHASE 1 (BETA-HYDROXYLASE 1); beta-carotene hydroxylase; BETA-OHASE 1 (BETA-HYDROXYLASE 1); CrtZ; R_R07558_c; beta-carotene 3,3'-monooxygenase; beta-carotene 3-hydroxylase; beta-carotene hydroxylase; beta-carotene,NADH:oxygen 3-oxidoreductase): beta-Carotene = beta-Cryptoxanthin
